1,6-dimethylnaphthalene
Homo sapiens, Comparative Toxicogenomics Database, MeSH C466921

1,6-dimethylnaphthalene results in decreased activity of protein:
- CYP1A2 (PMID 15916432)
